MNXR108690: (+)-cis-3,4-dihydrophenanthrene-3,4-diol:NAD+ 3,4-oxidoreductase

Reaction: NADH (MNXM10) + H(+) (MNXM1) + phenanthrene-3,4-diol (MNXM3080) = (3S,4R)-3,4-dihydrophenanthrene-3,4-diol (MNXM2749) + NAD(+) (MNXM8)
Mass and charge balanced.
Compounds:
- NADH (MNXM10; chebi:57945), C21H27N7O14P2, charge -2, SMILES NC(=O)C1=CN([C@@H]2O[C@H](COP(=O)([O-])OP(=O)([O-])OC[C@H]3O[C@@H](N4C=NC5=C4N=CN=C5N)[C@H](O)[C@@H]3O)[C@@H](O)[C@H]2O)C=CC1
- H(+) (MNXM1; mnx:PROTON), H, charge 1, SMILES [H+]
- phenanthrene-3,4-diol (MNXM3080; chebi:16760), C14H10O2, charge 0, SMILES OC1=C(O)C2=C(C=CC3=CC=CC=C32)C=C1
- (3S,4R)-3,4-dihydrophenanthrene-3,4-diol (MNXM2749; chebi:15386), C14H12O2, charge 0, SMILES O[C@@H]1C2=C3C=CC=CC3=CC=C2C=C[C@@H]1O
- NAD(+) (MNXM8; chebi:57540), C21H26N7O14P2, charge -1, SMILES NC(=O)C1=CC=C[N+]([C@@H]2O[C@H](COP(=O)([O-])OP(=O)([O-])OC[C@H]3O[C@@H](N4C=NC5=C4N=CN=C5N)[C@H](O)[C@@H]3O)[C@@H](O)[C@H]2O)=C1
EC numbers: 1.3.1.49 (cis-3,4-dihydrophenanthrene-3,4-diol dehydrogenase)

The same reaction in each source database:
- KEGG R04151 ((+)-cis-3,4-dihydrophenanthrene-3,4-diol:NAD+ 3,4-oxidoreductase): (+)-cis-3,4-Dihydrophenanthrene-3,4-diol + NAD+ <=> Phenanthrene-3,4-diol + NADH + H+
- MetaCyc 1.3.1.49-RXN: NAD+ + (+)-cis-3,4-dihydrophenanthrene-3,4-diol = H+ + NADH + phenanthrene-3,4-diol
- Rhea 16253: (3S,4R)-3,4-dihydrophenanthrene-3,4-diol + NAD(+) = phenanthrene-3,4-diol + NADH + H(+)
- ModelSEED rxn02899 ((+)-cis-3,4-dihydrophenanthrene-3,4-diol:NAD+ 3,4-oxidoreductase; R04151; cis-3,4-dihydrophenanthrene-3,4-diol dehydrogenase): NAD + (+)-cis-3,4-Dihydrophenanthrene-3,4-diol = NADH + H+ + Phenanthrene-3,4-diol
